# ssc-miR-130b

Organism: Sus scrofa
Source: miRTarBase
Content: experimentally tested microRNA to target interactions; genes are those of the organism named

Repressed targets with strong evidence (2):
- MYH2 (myosin, heavy chain 2, skeletal muscle, adult): Luciferase reporter assay, Western blotting, Microarray, Immunofluorescence, qRT-PCR; PMID 32152230
- PPARG (peroxisome proliferator activated receptor gamma): Luciferase reporter assay, qRT-PCR, Western blot; PMID 22958366
